MNXR206966: reaction in the MetaNetX namespace

Reaction: Troglitazone Glucuronide [side 1] + H(+) [side 1] + ADP [side 1] + phosphate [side 1] = Troglitazone Glucuronide [side 2] + ATP [side 1] + H2O [side 1]
Mass and charge balanced. Transport between compartments.
Compounds:
- Troglitazone Glucuronide (MNXM1560769; vmhM:tgz_glc), C30H33NO11S, charge -2, SMILES CC1=C2CCC(C)(COC3=CC=C(CC4SC(=O)[N-]C4=O)C=C3)OC2=C(C)C(C)=C1O[C@@H]1O[C@H](C(=O)[O-])[C@@H](O)[C@H](O)[C@H]1O
- H(+) (MNXM1; mnx:PROTON), H, charge 1, SMILES [H+]
- ADP (MNXM40333; chebi:456216), C10H12N5O10P2, charge -3, SMILES NC1=NC=NC2=C1N=CN2[C@@H]1O[C@H](COP(=O)([O-])OP(=O)([O-])[O-])[C@@H](O)[C@H]1O
- phosphate (MNXM9; chebi:43474), HO4P, charge -2, SMILES [H]OP(=O)([O-])[O-]
- ATP (MNXM3; chebi:30616), C10H12N5O13P3, charge -4, SMILES NC1=NC=NC2=C1N=CN2[C@@H]1O[C@H](COP(=O)([O-])OP(=O)([O-])OP(=O)([O-])[O-])[C@@H](O)[C@H]1O
- H2O (WATER; mnx:WATER), H2O, charge 0, SMILES [H]O[H]

The same reaction in each source database:
- VMH TGZ_GLCabc: Water [cytosol] + ATP [cytosol] + Troglitazone Glucuronide [extracellular] => h [cytosol] + ADP [cytosol] + hydrogenphosphate [cytosol] + Troglitazone Glucuronide [cytosol]
